Organism: Pseudomonas paraeruginosa PA7
EC: 2.5.1.72
Copies in the complex: 2

## Function
Catalyzes the condensation of iminoaspartate with dihydroxyacetone phosphate to form quinolinate.

## Reactions catalysed
Iminoaspartic acid + Dihydroxyacetone phosphate => Phosphate + 2 Water + Quinolinic acid

Enzyme or complex: quinolinate synthase (Quinolinate synthase A, nadA, UniProt A6V9L0)